Drug: Vadastuximab talirine (USAN)
KEGG drug D11295

Properties:
- Type: Antibody-drug conjugate

Efficacy:
- Antineoplastic, Anti-CD33 antibody

Targets:
- CD33 (SIGLEC3)

Pathways of the targets:
- Hematopoietic cell lineage (hsa04640)

Classification:
- Target-based classification of drugs > Cell surface molecules and ligands > Cell adhesion molecules: Ig superfamiy > SIGLEC family > CD33 (SIGLEC3)

Comment:
- Treatment of leukemia

Cross-references:
- CAS: 1436390-64-5
- PubChem: 384585273
